Pathway figure: Targets on the surface of NEPC cells
Paper: New Insights into Potential Therapeutic Targets for Neuroendocrine Prostate Cancer: From Bench to Clinic. Maoping Cai, et al. Research (Wash D C). 2025 Jul 31;8(NA). PMC12311307, F2
Automatic matches of the figure's words to Homo sapiens gene names (unchecked): CHRM4, NGF, AURKA, IFNA17, ZBTB46, CEACAM5, PARP1, DLL3
Automatic matches of the figure's words to Mus musculus gene names (unchecked): Chrm4, Ngf, Aurka, Zbtb46, Ceacam5, Parp1, Dll3

Caption: Potential targets on the surface of NEPC cells. Targeted inhibition of PARP1 by OLA may further address Trop2 overexpression, thereby potentially playing a positive role in the suppression of NEPC. NK1R is involved in the PKC/AURKA/N-MYC pathway. The PKC inhibitor GF109203X, through PKC inhibition, evidently reduces AURKA dephosphorylation and induces G2/M cell cycle arrest, consequently inhibiting the development of NED. ZBTB46 up-regulates NGF. Therefore, a potential strategy to modulate NEPC progression and differentiation involves inhibiting NGF, thereby reducing its interaction with CHRM4. The anti-DLL3 antibody SC16 and the anti-DLL3 antibody–drug conjugate Rova-T can inhibit DLL3, thereby exerting an inhibitory effect on NEPC. Labetuzumab govitecan, which targets CEACAM5, has demonstrated therapeutic potential in NEPC cell lines. Trop2, tumor-associated calcium signal transducer 2; NK1R, neurokinin-1; CHRM4, cholinergic receptor muscarinic 4; DLL3, delta-like ligand 3; CEACAM5, carcinoembryonic antigen associated cell adhesion molecule 5; IMMU-132, sacituzumab govitecan; IFNA17, interferon-α17; Rova-T, rovalpituzumab-tesirine; AURKA, Aurora A kinase; MUC1-C, mucin 1 C-terminal; RB1, retinoblastoma-1-encoding gene; TP53, tumor protein p53; REST, RE1 silencing transcription factor; FOXA1, forkhead box protein A1; FOXA2, forkhead box protein A2; EZH2, enhancer of zeste homolog 2; SOX2, SRY-box transcription factor 2; ASCL1, Achaete–Scute homolog 1; OC2, ONECUT2
